A KEGG ortholog group

The ortholog described above: centromere-localized protein 2
KEGG ortholog K11696
Symbol: CNL2

[Genes in model organisms]
- Schizosaccharomyces pombe (fission yeast): cnl2
